Phenazine biosynthesis in Pseudomonas aeruginosa UCBPP-PA14
Subsystem of Pseudomonas aeruginosa PA14 (BioModels MODEL2205090001), a genome-scale metabolic model of Pseudomonas aeruginosa UCBPP-PA14. It holds 6 reactions and 7 genes.
The model assigns no subsystems; reactions are grouped by the KEGG pathway of their KEGG reaction, so a group may be only a fragment of its pathway.

1. phenazine-1-carboxylic acid synthesis, step 1, EC 2.6.1.86
   L-Glutamine + Chorismate <-> 2-amino-2-deoxyisochorismic acid + L-Glutamate  (cytosol)
   Genes: PA14_09440 or PA14_39910

2. phenazine-1-carboxylic acid synthesis, step 2, EC 3.3.2.15
   2-amino-2-deoxyisochorismic acid + H2O <-> trans-2,3-dihydro-3-hydroxyanthranilic acid + Pyruvate  (cytosol)
   Genes: PA14_09450 or PA14_39925

3. phenazine-1-carboxamide synthetase, EC 6.3.5.4
   ATP + L-Glutamine + H2O + phenazine-1-carboxylic acid <-> AMP + L-Glutamate + 2 H+ + phenazine-1-carboxamide + Diphosphate  (cytosol)
   Genes: PA14_00640

4. probable phenazine-specific methyltransferase
   S-Adenosyl-L-methionine + phenazine-1-carboxylic acid <-> S-Adenosyl-L-homocysteine + 5-methylphenazine-1-carboxylic acid betaine  (cytosol)
   Genes: PA14_09490

5. pyocyanin synthesis
   5-methylphenazine-1-carboxylic acid betaine + NADH + O2 <-> CO2 + H2O + NAD+ + pyocyanin  (cytosol)
   Genes: PA14_09400

6. 1-hydroxyphenazine synthase, EC 1.14.13.218
   H+ + NADH + O2 + phenazine-1-carboxylic acid <-> 1-hydroxyphenazine + CO2 + H2O + NAD+  (cytosol)
   Genes: PA14_09400

Genes: PA14_09440, PA14_39910, PA14_09450, PA14_39925, PA14_09490, PA14_00640, PA14_09400